Reaction: 5,6,7,8-tetrahydro-2-naphthoic acid = 2-naphthoic acid
Not balanced or not checked.
Compounds:
- 5,6,7,8-tetrahydro-2-naphthoic acid (MNXM3871; chebi:34447), C11H12O2, charge 0, SMILES O=C(O)C1=CC2=C(C=C1)CCCC2
- 2-naphthoic acid (MNXM4298; chebi:36106), C11H8O2, charge 0, SMILES O=C(O)C1=CC2=CC=CC=C2C=C1

The same reaction in each source database:
- KEGG: 2-Naphthoic acid <=> 5,6,7,8-Tetrahydro-2-naphthoic acid
- ModelSEED: 4 H+ + 2-Naphthoic acid = 5,6,7,8-Tetrahydro-2-naphthoic acid

Names: R06898

Source identifiers: KEGG R06898, ModelSEED rxn04707
MetaNetX MNXR110623
